Pathway figure: Schematic representation of the fatty acid biosynthetic pathway showing the deduced role of the RhlG protein in the production of rhamnolipids and PHAs
Paper: The Pseudomonas aeruginosa rhlG Gene Encodes an NADPH-Dependent β-Ketoacyl Reductase Which Is Specifically  Involved in Rhamnolipid Synthesis. Jesús Campos-García, et al. J Bacteriol. 1998 Sep;180(17):4442-4451. PMC107453, F1

Caption: Schematic representation of the fatty acid biosynthetic pathway showing the deduced role of the RhlG protein in the production of rhamnolipids and PHAs. Initiation of the fatty acid biosynthetic cycle, catalyzed by FabH, requires acetyl-CoA and malonyl-ACP to form aceto-acetyl-ACP. Subsequent cycles are initiated by condensation of malonyl-ACP with acyl-ACP, catalyzed by FabB and FabF. In the second step, the resulting β-ketoester is reduced to a β-hydroxyacyl-ACP by FabG. The third step in the cycle is catalyzed by either FabA or FabZ. The fourth and final step is the conversion of trans-2-enoyl-ACP to acyl-ACP, a reaction catalyzed by FabI. TDP-r, thymidine-diphospho-l-rhamnose; PhaC, PHA synthase; rhl 1, monorhamnolipid; rhl 2, dirhamnolipid; β-hdd, β-hydroxydecanoyl-β-hydroxydecanoate.
